TOS7 (SGD:S000005379)
Organism: Saccharomyces cerevisiae S288C
Type: Gene Ontology causal activity model

Annotated activities:
- TOS7 has no recorded biological process [no data found: GO_REF:0000015]
- TOS7 has no recorded molecular function [no data found: GO_REF:0000015]
Other statements:
- TOS7 (located in cell periphery) [high throughput direct assay: PMID 26928762]
- TOS7 (located in fungal-type vacuole) [high throughput direct assay: PMID 14562095]
- TOS7 (located in plasma membrane) [direct assay: PMID 15282802]